3',4',5'-O-Trimethyltricetin (cpd21050) in ModelSEED biochemistry

formula C18H15O7, charge -1, mass 344.0; SMILES COc1cc(-c2cc(=O)c3c(O)cc([O-])cc3o2)cc(OC)c1OC; InChIKey CPCPHNWWTJLXKQ-UHFFFAOYSA-M

Synonyms: 5,7-Dihydroxy-3',4',5'-trimethoxyflavone; 5-hydroxy-4-oxo-2-(3,4,5-trimethoxyphenyl)-4H-chromen-7-olate

KEGG C19807; MetaCyc CPD-12573; ChEBI 60020

Formed in:
- S-Adenosyl-L-methionine + Tricin <=> S-Adenosyl-homocysteine + H+ + 3',4',5'-O-Trimethyltricetin (rxn16522, EC 2.1.1.169)
- 3 S-Adenosyl-L-methionine + Tricetin <=> 3 S-Adenosyl-homocysteine + 3 H+ + 3',4',5'-O-Trimethyltricetin (rxn16523, EC 2.1.1.169)